enabled by BUD27 Scer
GO-CAM causal activity model. Organism: Saccharomyces cerevisiae S288C.

Activities:
1. activity of BUD27 [PMID 32503921]
   is causally upstream of or within, positive effect (+) 5S class rRNA transcription by RNA polymerase III [PMID 32503921]
2. activity of BUD27 [PMID 32503921]
   is causally upstream of or within, positive effect (+) tRNA transcription by RNA polymerase III [PMID 32503921]
3. activity of BUD27 [PMID 32503921]
   is causally upstream of or within rRNA processing [PMID 32503921]
4. activity of BUD27 [PMID 32503921]
   is causally upstream of or within positive regulation of transcription elongation by RNA polymerase I [PMID 32503921]

Gene products: BUD27